Relations of Homo sapiens RIMBP3 in Comparative Toxicogenomics Database, through Pathway Commons
Gene-to-gene relations here were derived automatically, often by joining two papers through a shared chemical. They need not mean that one gene acts on the other.

RIMBP3 has its expression controlled by INS [PMID 28628672]; TGFB1 [PMID 30165855].
RIMBP3 is affected by 17beta-estradiol [PMID 30165855]; 3-isobutyl-1-methyl-7H-xanthine [PMID 28628672]; Diallyl sulfide [PMID 36758788]; N(alpha)-methyl-L-tryptophan [PMID 31054353]; Resveratrol [PMID 23557933]; S-(1,2-dichlorovinyl)-L-cysteine [PMID 35811015]; bisphenol A [PMID 28628672]; cobalt dichloride [PMID 22941251]; copper(II) sulfate [PMID 19549813]; coumarin [PMID 35688186]; dexamethasone [PMID 28628672]; diallyl disulfide [PMID 36758788]; doxorubicin [PMID 29803840]; indometacin [PMID 28628672]; iron dichloride [PMID 35984750]; lipopolysaccharide [PMID 35811015]; perfluorooctanoic acid [PMID 36326898]; titanium dioxide [PMID 34973136]; valproic acid [PMID 29154799].